Reaction: H2O + p-Toluenesulfonyl-Gly-Pro-Arg-7-amino-4-methylcoumarin <-> p-Toluenesulfonyl-Gly-Pro-Arg + 7-Amino-4-methylcoumarin (SABIO-RK)

Rattus norvegicus: trypsin (EC 3.4.21.4), Prss2 (P00763). Source: Activating a zymogen without proteolytic processing: mutation of Lys15 and Asn194 activates trypsinogen (PMID 9819212).
  p-Toluenesulfonyl-Gly-Pro-Arg-7-amino-4-methylcoumarin + H2O => 7-Amino-4-methylcoumarin + p-Toluenesulfonyl-Gly-Pro-Arg; kcat/Km(p-Toluenesulfonyl-Gly-Pro-Arg-7-amino-4-methylcoumarin) 0.069 ± 0.011 M^-1 s^-1, concentration(p-Toluenesulfonyl-Gly-Pro-Arg-7-amino-4-methylcoumarin) 5e-06 to 0.00057 M, kcat 5e-05 s^-1, Km(p-Toluenesulfonyl-Gly-Pro-Arg-7-amino-4-methylcoumarin) 0.0014 M
  p-Toluenesulfonyl-Gly-Pro-Arg-7-amino-4-methylcoumarin + H2O => 7-Amino-4-methylcoumarin + p-Toluenesulfonyl-Gly-Pro-Arg; kcat 0.0005 ± 0.0002 s^-1, Km(p-Toluenesulfonyl-Gly-Pro-Arg-7-amino-4-methylcoumarin) 0.0012 ± 0.0004 M, concentration(p-Toluenesulfonyl-Gly-Pro-Arg-7-amino-4-methylcoumarin) 5e-06 to 0.00057 M, kcat/Km(p-Toluenesulfonyl-Gly-Pro-Arg-7-amino-4-methylcoumarin) 4.4 M^-1 s^-1
  p-Toluenesulfonyl-Gly-Pro-Arg-7-amino-4-methylcoumarin + H2O => 7-Amino-4-methylcoumarin + p-Toluenesulfonyl-Gly-Pro-Arg; Km(p-Toluenesulfonyl-Gly-Pro-Arg-7-amino-4-methylcoumarin) 0.0012 ± 0.0005 M, concentration(p-Toluenesulfonyl-Gly-Pro-Arg-7-amino-4-methylcoumarin) 5e-06 to 0.00057 M, kcat/Km(p-Toluenesulfonyl-Gly-Pro-Arg-7-amino-4-methylcoumarin) 0.025 ± 0.003 M^-1 s^-1, kcat 2.8e-05 ± 6e-06 s^-1
  p-Toluenesulfonyl-Gly-Pro-Arg-7-amino-4-methylcoumarin + H2O => p-Toluenesulfonyl-Gly-Pro-Arg + 7-Amino-4-methylcoumarin; concentration(p-Toluenesulfonyl-Gly-Pro-Arg-7-amino-4-methylcoumarin) 5e-06 to 0.00057 M, Km(p-Toluenesulfonyl-Gly-Pro-Arg-7-amino-4-methylcoumarin) 0.0003 ± 2e-05 M, kcat/Km(p-Toluenesulfonyl-Gly-Pro-Arg-7-amino-4-methylcoumarin) 0.19 ± 0.01 M^-1 s^-1, kcat 5.7e-05 ± 2e-06 s^-1
  H2O + p-Toluenesulfonyl-Gly-Pro-Arg-7-amino-4-methylcoumarin => 7-Amino-4-methylcoumarin + p-Toluenesulfonyl-Gly-Pro-Arg; concentration(p-Toluenesulfonyl-Gly-Pro-Arg-7-amino-4-methylcoumarin) 5e-06 to 0.00057 M, kcat 7.1e-05 ± 1e-06 s^-1, Km(p-Toluenesulfonyl-Gly-Pro-Arg-7-amino-4-methylcoumarin) 1.8e-05 ± 2e-06 M, kcat/Km(p-Toluenesulfonyl-Gly-Pro-Arg-7-amino-4-methylcoumarin) 3.9 ± 0.1 M^-1 s^-1
  p-Toluenesulfonyl-Gly-Pro-Arg-7-amino-4-methylcoumarin + H2O => p-Toluenesulfonyl-Gly-Pro-Arg + 7-Amino-4-methylcoumarin; Km(p-Toluenesulfonyl-Gly-Pro-Arg-7-amino-4-methylcoumarin) 0.0014 ± 0.0002 M, kcat 0.0011 ± 0.0003 s^-1, kcat/Km(p-Toluenesulfonyl-Gly-Pro-Arg-7-amino-4-methylcoumarin) 0.8 ± 0.1 M^-1 s^-1, concentration(p-Toluenesulfonyl-Gly-Pro-Arg-7-amino-4-methylcoumarin) 5e-06 to 0.00057 M
  p-Toluenesulfonyl-Gly-Pro-Arg-7-amino-4-methylcoumarin + H2O => p-Toluenesulfonyl-Gly-Pro-Arg + 7-Amino-4-methylcoumarin; kcat/Km(p-Toluenesulfonyl-Gly-Pro-Arg-7-amino-4-methylcoumarin) 2.5e+07 ± 2e+06 M^-1 s^-1, kcat 38 ± 3 s^-1, concentration(p-Toluenesulfonyl-Gly-Pro-Arg-7-amino-4-methylcoumarin) 5e-06 to 0.00057 M, Km(p-Toluenesulfonyl-Gly-Pro-Arg-7-amino-4-methylcoumarin) 1.6e-06 ± 3e-07 M